nes (ZFIN:ZDB-GENE-071119-2)
GO-CAM causal activity model. Organism: Danio rerio.

Annotated activities:
- nes acts causally upstream of or within negative regulation of apoptotic process [mutant phenotype: PMID 20174467]
- nes acts causally upstream of or within cranial nerve development [mutant phenotype: PMID 20174467]
- nes acts causally upstream of or within brain development [mutant phenotype: PMID 20174467]
- nes acts causally upstream of or within embryonic camera-type eye development [mutant phenotype: PMID 20174467]